Equation: 3-methylbutanoyl-CoA + oxidized [electron-transfer flavoprotein] + H(+) = 3-methylbut-2-enoyl-CoA + reduced [electron-transfer flavoprotein]
Left side:
- 3-methylbutanoyl-CoA [isovaleryl-CoA(4−)]: CHEBI:57345; formula C26H40N7O17P3S, charge -4; SMILES CC(C)CC(=O)SCCNC(=O)CCNC(=O)[C@H](O)C(C)(C)COP(=O)([O-])OP(=O)([O-])OC[C@H]1O[C@@H](n2cnc3c(N)ncnc32)[C@H](O)[C@@H]1OP(=O)([O-])[O-]
- oxidized [electron-transfer flavoprotein]: GENERIC:10685; reactive part FAD (CHEBI:57692)
- H(+) [hydron]: CHEBI:15378; formula H, charge 1; SMILES [H+]
Right side:
- 3-methylbut-2-enoyl-CoA [3-methylbut-2-enoyl-CoA(4−)]: CHEBI:57344; formula C26H38N7O17P3S, charge -4; SMILES CC(C)=CC(=O)SCCNC(=O)CCNC(=O)[C@H](O)C(C)(C)COP(=O)([O-])OP(=O)([O-])OC[C@H]1O[C@@H](n2cnc3c(N)ncnc32)[C@H](O)[C@@H]1OP(=O)([O-])[O-]
- reduced [electron-transfer flavoprotein]: GENERIC:10686; reactive part FADH2 (CHEBI:58307)
Reaction SMILES (left to right): CC(C)CC(=O)SCCNC(=O)CCNC(=O)[C@H](O)C(C)(C)COP(=O)([O-])OP(=O)([O-])OC[C@H]1O[C@@H](N2C=NC3=C2N=CN=C3N)[C@H](O)[C@@H]1OP(=O)([O-])[O-].CC1=CC2=C(C=C1C)N(C[C@H](O)[C@H](O)[C@H](O)COP(=O)([O-])OP(=O)([O-])OC[C@H]1O[C@@H](N3C=NC4=C3N=CN=C4N)[C@H](O)[C@@H]1O)C1=NC(=O)[N-]C(=O)C1=N2.[H+]>>CC(C)=CC(=O)SCCNC(=O)CCNC(=O)[C@H](O)C(C)(C)COP(=O)([O-])OP(=O)([O-])OC[C@H]1O[C@@H](N2C=NC3=C2N=CN=C3N)[C@H](O)[C@@H]1OP(=O)([O-])[O-].CC1=CC2=C(C=C1C)N(C[C@H](O)[C@H](O)[C@H](O)COP(=O)([O-])OP(=O)([O-])OC[C@H]1O[C@@H](N3C=NC4=C3N=CN=C4N)[C@H](O)[C@@H]1O)C1=C(N2)C(=O)NC(=O)N1
Status: approved, chemically balanced.
Specific form of: a short-chain 2,3-saturated fatty acyl-CoA + oxidized [electron-transfer flavoprotein] + H(+) = a short-chain (2E)-enoyl-CoA + reduced [electron-transfer flavoprotein] (RHEA:47196)

Enzymes curated in Swiss-Prot (9 proteins, 9 organisms):
- Arabidopsis thaliana (Mouse-ear cress): IVD (Q9SWG0; experimental; PMID:11231285)
- Homo sapiens (Human): IVD (P26440; physiological direction left-to-right; experimental; PMID:7640268)
- Rattus norvegicus (Rat): Ivd (P12007; physiological direction left-to-right; experimental; PMID:6401713)
- Solanum tuberosum (Potato): IVD (Q9FS87; experimental; PMID:11231285, PMID:15574432)
- Bos taurus (Bovine): IVD (Q3SZI8; by similarity)
- Caenorhabditis elegans: acdh-6 (P34275)
- Mus musculus (Mouse): Ivd (Q9JHI5; physiological direction left-to-right; by similarity)
- Oryza sativa subsp. japonica (Rice): Os05g0125500 (Q75IM9)
- Pongo abelii (Sumatran orangutan) (Pongo pygmaeus abelii): IVD (Q5RBD5; by similarity)

Literature: PMID:6401713, PMID:13319276, PMID:7640268, PMID:5229850, PMID:7698750

Enzyme classification: EC 1.3.8.4, isovaleryl-CoA dehydrogenase
Gene Ontology function: GO:0008470 3-methylbutanoyl-CoA dehydrogenase activity
Cross-references: MetaCyc RXN0-2301; KEGG R04096; EcoCyc RXN0-2301
Rhea entry RHEA:12276.
